SERPIND1
Organism: Homo sapiens
Identifier: P05546
Protein name: Heparin cofactor 2

Regulation collected from pathway and interaction resources:
1. CTSG (Cathepsin G) inhibits SERPIND1 [HPRD, SIGNOR; PMID 2318847]
2. ELANE (Neutrophil elastase) inhibits SERPIND1 [HPRD, HPRD-phos, SIGNOR; PMID 2318847]
3. CTNNB1 (Catenin beta-1) induces transcription of SERPIND1 [TFactS; PMID 15592430]
4. ESR2 (Estrogen receptor beta) induces transcription of SERPIND1 [HTRI, HTRIdb, DoRothEA confidence D; PMID 20034404]
5. Cleavage at Ala57 by ELANE [HPRD; PMID 2318847]
6. Cleavage at Val458 by ELANE [SIGNOR; PMID 2318847]; CTSG [SIGNOR; PMID 2318847]
7. Binding partners, no direction known: APP [HINT, InnateDB; PMID 21244100, 21832049]; SERPIND1 [HINT, HPRD; PMID 12169660]

Intercellular roles and location: ecm, ecm regulator, extracellular, intracellular, secreted, transmembrane